MNXR198382: reaction in the MetaNetX namespace

Reaction: beta-D-GlcNAc-(1->4)-Mur2Ac(oyl-L-Ala-D-isoglutaminyl-L-Lys-D-Ala-D-Ala)-di-trans,octa-cis-undecaprenyl diphosphate (MNXM1371526) + H(+) (MNXM1) + phosphate (MNXM9) = beta-D-GlcNAc-(1->4)-Mur2Ac(oyl-L-Ala-gamma-D-O-P-Glu-L-Lys-D-Ala-D-Ala)-di-trans,octa-cis-undecaprenyl diphosphate (MNXM1372185) + NH4(+) (MNXM729302)
Mass and charge balanced.

The same reaction in each source database:
- MetaCyc RXN-20091: Und-PP-[beta-D-GlcNAc-(1->4)]-MurNAc-L-Ala-gamma-D-O-P-Glu-L-Lys-D-Ala-D-Ala + ammonia => Und-PP-[beta-D-GlcNAc-(1->4)]-MurNAc-L-Ala-gamma-D-iGln-L-Lys-D-Ala-D-Ala + phosphate
- Rhea 57932: beta-D-GlcNAc-(1->4)-Mur2Ac(oyl-L-Ala-gamma-D-O-P-Glu-L-Lys-D-Ala-D-Ala)-di-trans,octa-cis-undecaprenyl diphosphate + NH4(+) = beta-D-GlcNAc-(1->4)-Mur2Ac(oyl-L-Ala-D-isoglutaminyl-L-Lys-D-Ala-D-Ala)-di-trans,octa-cis-undecaprenyl diphosphate + phosphate + H(+)
